Fatty acid biosynthesis in Nostoc sp. (strain 36)

Class: Lipid metabolism

Member: sn-2 palmitoyl-lipid 9-desaturase, gene desC2, UniProt Q704E9, EC 1.14.19.27
  a 1-acyl-2-hexadecanoyl-glycerolipid + 2 reduced [2Fe-2S]-[ferredoxin] + O2 + 2 H(+) => a 1-acyl-2-[(9Z)-hexadecenoyl]-glycerolipid + 2 oxidized [2Fe-2S]-[ferredoxin] + 2 H2O [RHEA:46768] PMID:16689682
  Cofactors: Fe(2+)
  Location: Membrane; Multi-pass membrane protein
  Evidence for the pathway: experimental (PMID:16689682)
